Pentachlorophenol
Gobiocypris rarus, Comparative Toxicogenomics Database, MeSH D010416

Pentachlorophenol results in decreased expression of protein:
- ATP5F1A, ATP5F1B, KRT18, PADI2 (PMID 20732397)

Pentachlorophenol results in increased expression of protein:
- ACTB1, FBP1B (PMID 20732397)
